# Csk (C-terminal Src kinase)

Organism: Rattus norvegicus
Source: PhosphoSitePlus kinase-substrate dataset
Notation: residue and position, then seven residues on each side, with modifiable residues in lower case

Substrates (3):
- Fgr (FGR proto-oncogene, Src family tyrosine kinase): Y511 FTSTEPQyQPGDQT_ (in vitro)
- P2rx3 (purinergic receptor P2X 3): Y393 QStDSGAySIGH___ (in vivo and in vitro, human kinase)
- Src (SRC proto-oncogene, non-receptor tyrosine kinase): Y530 FTSTEPQyQPGENL_ (in vitro)
